Equation: a (3R)-hydroxyacyl-[ACP] + NAD(+) = a 3-oxoacyl-[ACP] + NADH + H(+)
Left side:
- a (3R)-hydroxyacyl-[ACP]: GENERIC:9945; reactive part (3R)-hydroxyacyl-pantetheine-4-phosphorylserine residue (CHEBI:78827)
- NAD(+) [NAD(1−)]: CHEBI:57540; formula C21H26N7O14P2, charge -1; SMILES NC(=O)c1ccc[n+]([C@@H]2O[C@H](COP(=O)([O-])OP(=O)([O-])OC[C@H]3O[C@@H](n4cnc5c(N)ncnc54)[C@H](O)[C@@H]3O)[C@@H](O)[C@H]2O)c1
Right side:
- a 3-oxoacyl-[ACP]: GENERIC:9916; reactive part O-(S-3-oxoacylpantetheine-4'-phosphoryl)-L-serine residue (CHEBI:78776)
- NADH [NADH(2−)]: CHEBI:57945; formula C21H27N7O14P2, charge -2; SMILES NC(=O)C1=CN([C@@H]2O[C@H](COP(=O)([O-])OP(=O)([O-])OC[C@H]3O[C@@H](n4cnc5c(N)ncnc54)[C@H](O)[C@@H]3O)[C@@H](O)[C@H]2O)C=CC1
- H(+) [hydron]: CHEBI:15378; formula H, charge 1; SMILES [H+]
Reaction SMILES (left to right): *N[C@@H](COP(=O)([O-])OCC(C)(C)[C@@H](O)C(=O)NCCC(=O)NCCSC(=O)C[C@@H](*)O)C(*)=O.NC(=O)C1=CC=C[N+]([C@@H]2O[C@H](COP(=O)([O-])OP(=O)([O-])OC[C@H]3O[C@@H](N4C=NC5=C4N=CN=C5N)[C@H](O)[C@@H]3O)[C@@H](O)[C@H]2O)=C1>>*N[C@@H](COP(=O)([O-])OCC(C)(C)[C@@H](O)C(=O)NCCC(=O)NCCSC(=O)CC(*)=O)C(*)=O.NC(=O)C1=CN([C@@H]2O[C@H](COP(=O)([O-])OP(=O)([O-])OC[C@H]3O[C@@H](N4C=NC5=C4N=CN=C5N)[C@H](O)[C@@H]3O)[C@@H](O)[C@H]2O)C=CC1.[H+]
Status: approved, chemically balanced.

Enzymes curated in Swiss-Prot (1 proteins, 1 organisms):
- Mycobacterium tuberculosis (strain ATCC 25618 / H37Rv): fabG4 (I6Y778; physiological direction right-to-left; curator inference; PMID:23163771)

Literature: PMID:7075600

Enzyme classification: EC 1.1.1.212, 3-oxoacyl-[acyl-carrier-protein] reductase (NADH)
Gene Ontology function: GO:0047025 3-oxoacyl-[acyl-carrier-protein] reductase (NADH) activity
Cross-references: MetaCyc 1.1.1.212-RXN; KEGG R02766
Rhea entry RHEA:19913.
